p53: From Fundamental Biology to Clinical Applications in Cancer
p53: From Fundamental Biology to Clinical Applications in Cancer. Maurizio Capuozzo, et al. Biology (Basel). 2022 Sep;11(9):1325. PMC9495382, F2

p53 and P16INK4A pathways in the induction of cellular senescence. Internal or external stress factors trigger the DNA damage response pathway. On one side, p16INK4A inactivates Cdk4/6, determining hypo-phosphorylation of Rb. On the other side, p53 induces p21, which blocks CDK4/6 or directly results in senescence.

Automatic matches of the figure's words to Homo sapiens gene names (unchecked): CDK6, CDK4, ATR, ATM
Automatic matches of the figure's words to Mus musculus gene names (unchecked): Cdk6, Cdk4, Atr, Atm
